Tetrahydrofolate interconversion in Ruthia magnifica subsp. Calyptogena magnifica

Class: One-carbon metabolism

Member: Bifunctional protein FolD, gene folD (Rmag_0840), UniProt A1AXA0, EC 1.5.1.5, 3.5.4.9
  (6R)-5,10-methylene-5,6,7,8-tetrahydrofolate + NADP(+) = (6R)-5,10-methenyltetrahydrofolate + NADPH [RHEA:22812]
  (6R)-5,10-methenyltetrahydrofolate + H2O = (6R)-10-formyltetrahydrofolate + H(+) [RHEA:23700]
  Evidence for the pathway: by sequence model
Member: Serine hydroxymethyltransferase, gene glyA (Rmag_0632), UniProt A1AWS2, EC 2.1.2.1
  (6R)-5,10-methylene-5,6,7,8-tetrahydrofolate + glycine + H2O = (6S)-5,6,7,8-tetrahydrofolate + L-serine [RHEA:15481]
  Cofactors: pyridoxal 5'-phosphate
  Location: Cytoplasm
  Evidence for the pathway: by sequence model
